RAD6 (SGD:S000003026)
GO-CAM causal activity model. Organism: Saccharomyces cerevisiae S288C.

Annotated activities:
- RAD6 acts in error-prone translesion synthesis [genetic interaction: PMID 770231]
- RAD6 acts in regulation of dipeptide transport [mutant phenotype: PMID 9427760]
- RAD6 acts in error-free translesion synthesis [genetic interaction: PMID 9409821]
- RAD6 acts in ubiquitin-dependent protein catabolic process (input RPN4) [mutant phenotype: PMID 15504724]
- RAD6 acts in meiotic DNA double-strand break formation [mutant phenotype: PMID 15280549]
- RAD6 acts in ubiquitin-dependent protein catabolic process [physical interaction: PMID 15504724]
- RAD6 acts in double-strand break repair via homologous recombination [genetic interaction: PMID 16783014]
- RAD6 acts in ubiquitin-dependent protein catabolic process via the N-end rule pathway [mutant phenotype: PMID 8505328]
- RAD6 acts in cytoplasm protein quality control by the ubiquitin-proteasome system (part of cellular response to unfolded protein; input TPK2) [mutant phenotype: PMID 20462952]
- RAD6 acts in ERAD pathway [genetic interaction: PMID 23988329]
- RAD6 acts in mitotic G1 DNA damage checkpoint signaling [mutant phenotype: PMID 16166626]
- RAD6 acts in stress-induced homeostatically regulated protein degradation pathway [mutant phenotype: PMID 29861160]
- RAD6 acts in subtelomeric heterochromatin formation [mutant phenotype: PMID 12535539]
- RAD6 acts in error-free postreplication DNA repair [genetic interaction: PMID 9576943]
- RAD6 acts in telomere maintenance via recombination [genetic interaction: PMID 23390378]
- RAD6 acts in DNA-templated transcription termination (part of sno(s)RNA transcription) [mutant phenotype: PMID 23109428]
- RAD6 acts in transcription by RNA polymerase II [physical interaction: PMID 15632065]
- RAD6 has proteasome binding [direct assay: PMID 10848595]
- RAD6 has ubiquitin-protein transferase activity [direct assay: PMID 3306404]
Other statements:
- RAD6 (contributes to single-stranded DNA binding (input single-stranded DNA)) [direct assay: PMID 9287349]
- RAD6 (contributes to single-stranded DNA helicase activity) [direct assay: PMID 9287349]
- RAD6 (located in chromatin) [direct assay: PMID 14752010]
- RAD6 (located in cytoplasm) [direct assay: PMID 10880451]
- RAD6 (located in nucleus) [direct assay: PMID 10880451]
- RAD6 (part of MUB1-RAD6-UBR2 ubiquitin ligase complex) [physical interaction: PMID 18070918]
- RAD6 (part of Rad6-Rad18 complex) [direct assay: PMID 9287349]
- RAD6 (part of UBR1-RAD6 ubiquitin ligase complex) [physical interaction: PMID 8505328]